Regulog: ykkC-yxkD - Lactobacillaceae
Species: Lactobacillaceae
Database: RegPrecise 3
Biological process: Multidrug resistance
Regulator family: RF00442
Regulator type: RNA regulatory element
Genomes: Leuconostoc mesenteroides subsp. mesenteroides ATCC 8293 (1 genes); Lactobacillus brevis ATCC 367 (2 genes)

Regulated gene orthologs, most conserved first:
- COG3603 (hypothetical protein): 1 of 2 genomes (LEUM_1913)
- ykkC (Quaternary ammonium compound-resistance protein sugE): 1 of 2 genomes (LVIS_2166)
- ykkD (Quaternary ammonium compound-resistance protein sugE): 1 of 2 genomes (LVIS_2167)
